# CXCL1
Type: peptide

Targets:
CXCR2 [CXCR2] (agonist, full agonist, selective; pKi 8.4-9.7; human; PMID 1379593, 10188995, 8940121)
CXCR2 [Cxcr2] (agonist, full agonist; pKi 8.1; mouse; PMID 7961909)